Cldn7 (MGI:MGI:1859285)
GO-CAM causal activity model. Organism: Mus musculus.

Other statements:
- Cldn7 (located in basolateral plasma membrane (part of epithelial cell; part of colon)) [direct assay: PMID 16651389]
- Cldn7 (located in basolateral plasma membrane (part of epithelial cell; part of duodenum)) [direct assay: PMID 16651389]
- Cldn7 (located in basolateral plasma membrane (part of epithelial cell; part of ileum)) [direct assay: PMID 16651389]
- Cldn7 (located in basolateral plasma membrane (part of jejunum; part of epithelial cell)) [direct assay: PMID 16651389]
- Cldn7 (located in bicellular tight junction (part of chondrocranium cartilage condensation; part of trophoblast cell)) [direct assay: PMID 23610556]
- Cldn7 (located in bicellular tight junction (part of large intestine crypt of lieberkuhn)) [direct assay: PMID 22946046]
- Cldn7 (located in bicellular tight junction (part of pancreatic acinar cell; part of pancreatic duct)) [direct assay: PMID 22275141]
- Cldn7 (located in bicellular tight junction (part of pancreatic ductal cell; part of pancreatic duct)) [direct assay: PMID 22275141]
- Cldn7 (located in bicellular tight junction) [direct assay: PMID 16651389]
- Cldn7 (located in lateral plasma membrane (part of epithelial cell of pancreas; part of pancreatic duct)) [direct assay: PMID 22275141]
- Cldn7 (located in lateral plasma membrane (part of pancreas primordium; part of epithelial cell of pancreas)) [direct assay: PMID 22275141]
- Cldn7 (located in lateral plasma membrane (part of pancreatic duct; part of pancreatic acinar cell)) [direct assay: PMID 22275141]
- Cldn7 (located in lateral plasma membrane (part of pancreatic duct; part of pancreatic ductal cell)) [direct assay: PMID 22275141]
- Cldn7 (located in plasma membrane (part of epithelial cell; part of Brunner's gland)) [direct assay: PMID 16651389]